a cis-delta17-C36:1-[acp] (cpd28453) in ModelSEED biochemistry

formula C50H94N3O9PR2S, charge 0; SMILES *[NH2+][C@@H](COP(=O)([O-])OCC(C)(C)[C@@H](O)C(=O)NCCC(=O)NCCSC(=O)CCCCCCCCCCCCCCC/C=C\CCCCCCCCCCCCCCCCCC)C(*)=O

Synonyms: cis-delta17-C36-ACPs

MetaCyc cis-delta17-C36-ACPs

Formed in:
- NADH + H+ + a trans-delta2-cis-delta17-C36:2-[acp] <=> NAD + a cis-delta17-C36:1-[acp] (rxn26724, EC 1.3.1.10)
Consumed in:
- Malonyl-acyl-carrierprotein- + a cis-delta17-C36:1-[acp] <=> CO2 + Holo-ACP-Synthases + a cis-delta19-3-oxo-C38:1-[acp] (rxn26532, EC 2.3.1.41)
- Malonyl-acyl-carrierprotein- + a cis-delta17-C36:1-[acp] <=> CO2 + ACP + a cis-delta19-3-oxo-C38:1-[acp] (rxn44785)